Ncor2: innate immunity interactions
Curated in InnateDB. Organism: Mus musculus.

- Ccl17 interacts with Ncor2 (physical association; Ccl17 dna). chromatin immunoprecipitation assays, macrophage, PMID 19299558
- Complex of 3 interactors (physical association; Ccl2 dna). chromatin immunoprecipitation assays, macrophage, PMID 19299558
- Complex of 3 interactors (physical association; Il12b dna). chromatin immunoprecipitation assays, macrophage, liver, PMID 19299558
- Complex of 3 interactors (physical association; Irf7 dna). chromatin immunoprecipitation assay, macrophage, bone marrow, PMID 22982991
- Epha4 interacts with Ncor2 (physical association; Epha4 dna). chromatin immunoprecipitation assays, macrophage, PMID 19299558
- Il10 interacts with Ncor2 (physical association; Il10 dna). chromatin immunoprecipitation assays, macrophage, PMID 19299558
- Il12b interacts with Ncor2 (physical association; Il12b dna). chromatin immunoprecipitation assays, macrophage, PMID 19299558
- Il19 interacts with Ncor2 (physical association; Il19 dna). chromatin immunoprecipitation assays, macrophage, PMID 19299558
- Lcn2 interacts with Ncor2 (physical association; Lcn2 dna). chromatin immunoprecipitation assays, macrophage, PMID 19299558
- Ncor2 interacts with Ccl2 (physical association; Ccl2 dna). chromatin immunoprecipitation assays, macrophage, PMID 19299558
- Ncor2 interacts with Il1b (physical association; Il1b dna). chromatin immunoprecipitation assays, macrophage, PMID 19299558
- Ncor2 interacts with Nos2 (physical association; Nos2 dna). chromatin immunoprecipitation assay, microglial cell, brain, PMID 25858541
- Ptx3 interacts with Ncor2 (physical association; Ptx3 dna). chromatin immunoprecipitation assays, macrophage, PMID 19299558
- Relb physically interacts with Ncor2 (physical interaction). chromatin immunoprecipitation assays, dendritic cell, bone marrow, PMID 16239345
- Tet2 interacts with Ncor2 (physical association). coimmunoprecipitation, dendritic cell, bone marrow, PMID 26287468